# L-serine dehydratase (gene SDS, UniProt Q0VCW4, BMDBP00088)

Organism: Bos taurus
Type: enzyme
EC: 4.3.1.17, 4.3.1.19
General function: Amino acid transport and metabolism

## Pathways
Ammonia Recycling (SMP0087177); Carbohydrate biosynthesis; Gluconeogenesis (SMP0087223); Glycine and Serine Metabolism (SMP0087245); Threonine and 2-Oxobutanoate Degradation (SMP0087262)

## Associated metabolites
2-Ketobutyric acid; L-Threonine; L-Serine; Pyruvic acid; Pyridoxal 5'-phosphate